Organism: Coxiella burnetii (strain CbuG_Q212) (Coxiella burnetii (strain Q212))

Sub-pathway: GMP from XMP (L-Gln route)
Step 1 of 1: GMP synthase [glutamine-hydrolyzing], gene guaA (CbuG_0667), UniProt B6IZE2, EC 6.3.5.2
  XMP + L-glutamine + ATP + H2O = GMP + L-glutamate + AMP + diphosphate + 2 H(+) [RHEA:11680]
  Function: Catalyzes the synthesis of GMP from XMP.
  Evidence for the pathway: by sequence model

Pathway: GMP biosynthesis (purine metabolism) in Coxiella burnetii (strain CbuG_Q212) (Coxiella burnetii (strain Q212)).
